Astrocytes regulate both glutamatergic and GABAergic neuronal functions
The Role of Astrocytes in Synaptic Dysfunction and Memory Deficits in Alzheimer’s Disease. Cristina A. Muñoz de León-López, et al. Biomolecules. 2025 Jul;15(7). PMC12292185, F3

Astrocytes regulate both glutamatergic and GABAergic neuronal functions. Activation of the astrocytic phospholipase C/inositol trisphosphate (PLC/IP3) pathway through mGluR5 and purinergic P2Y1 receptors leads to an increase in astrocytic Ca2+ levels. This increase in Ca2+ triggers the release of gliotransmitters, including GABA, glutamine (Gln), and D-serine, which are essential for glutamatergic and GABAergic neuronal activity. D-serine, a co-agonist of the NMDA receptor (NMDAR) localized at the postsynaptic surface, is synthesized in astrocytes from glucose supplied by nearby capillaries. In contrast, glutamine, a metabolic precursor of glutamate (Glu), is also produced in astrocytes, and Ca2+ activation facilitates its release from astrocytes. The released glutamine is then taken up by neurons through the sodium-coupled neutral amino acid transporter (SNAT), where it is converted into glutamate by the enzyme glutaminase 1 (GLS). The glutamate is then released into the synaptic cleft via presynaptic vesicles to activate AMPA receptor (AMPAR) and NMDAR, both of which are critical for synaptic plasticity, learning, and memory. Additionally, Na+/K+ ATPases polarize astrocytes by actively pumping 3 Na+ ions out and 2 K+ ions in, maintaining a negative resting membrane potential. P2X7R, purinergic P2X7 receptor; VRAC, volume-regulated anion channel; Best1, bestrophin-1; TREK-1, TWIK-related K+ channel 1; EAATs, excitatory amino acid transporters
